Events in order:
1. Key event: Decreased, Chicken Ovalbumin Upstream Promoter Transcription Factor II (COUP-TFII) [cellular level]
2. Key event: Decreased, steroidogenic protein expression [cellular level]
3. Key event: Decrease, dihydrotestosterone (DHT) levels [tissue level]
4. Key event: Impaired, urethral tube closure [organ level]
5. Adverse outcome: Hypospadias, increased [organ level]

Causal links:
- Decreased, Chicken Ovalbumin Upstream Promoter Transcription Factor II (COUP-TFII) leads to Decreased, steroidogenic protein expression (adjacent, evidence high)
- Decreased, steroidogenic protein expression leads to Decrease, dihydrotestosterone (DHT) levels (adjacent, evidence high)
- Decrease, dihydrotestosterone (DHT) levels leads to Impaired, urethral tube closure (adjacent, evidence high)
- Impaired, urethral tube closure leads to Hypospadias, increased (adjacent, evidence high)

Taxa (evidence): mammals (moderate)
Life stages: During development and at adulthood (high)
Sex: Male (high)

Name: Decreased, Chicken Ovalbumin Upstream Promoter Transcription Factor II (COUP-TFII) leads to Hypospadias, increased
Adverse outcome pathway 527, AOP-Wiki. Short name: Decreased COUP-TFII in Leydig cells leads to Hypospadias, increased

Abstract:
Hypospadias is an adverse outcome often observed among a group of male reproductive abnormalities caused by organ malformation (epididymis, vas deferens, seminal vesicles, prostate, external genitalia) during development (Drake et al. 2009; Palermo et al. 2021). These reproductive abnormalities have been observed in studies of laboratory mice and rats exposed to phthalates during in utero development, in attempts to understand the gene expression/inhibition, hormone levels, and other factors leading to the observed adverse outcomes. Studies in laboratory mammals have allowed researchers to target the role of individual genes by knockout gene studies, and target critical developmental windows by timed exposure to toxicants, to explore the mechanisms leading to reproductive defects similar to human birth defects observed in clinical studies (Review in Foster 2006). Although a molecular initiating event isn’t well established, decreased Chicken Ovalbumin Upstream Promoter Transcription Factor II (COUP-TFII)) gene expression has been linked to decreased expression of genes coding for enzymes involved in steroidogenesis and decreased dihydrotestosterone levels in mammals (Chauvigne et al. 2011; Shi et al. 2024). One adverse outcome of decreased dihydrotestosterone, and the focus of this adverse outcome pathway, is increased hypospadias (Kim et al. 2010; Suzuki et al. 2014; Suzuki et al. 2015).

Background:
This Adverse Outcome Pathway (AOP) was developed as part of an Environmental Protection Agency effort to represent putative AOPs from peer-reviewed literature which were heretofore unrepresented in the AOP-Wiki. The originating work for this AOP was: Palermo, C.M., Foreman, J.E., Wikoff, D.S., and Lea, I. 2021. Development of a putative adverse outcome pathway network for male rat reproductive tract abnormalities with specific considerations for the androgen sensitive window of development. Current Research in Toxicology 2: 254–271. This publication, and the work cited within, were used create and support this AOP and its respective KE and KER pages.
Phthalates are of increasing human health concern because of increased use and accumulating evidence of disruption of reproductive development in vertebrates. First detected in laboratory mammals, exposure to phthalates and other toxicants in utero when male sexual differentiation is occurring have resulted in increased malformation of reproductive organs, failure of male characteristics to develop, and failure of proper positioning of organs (ex. hypospadias and cryptorchidism). Clinical studies in humans have used laboratory mammal data to help understand and treat conditions exhibited by individual people. This AOP focuses on the pathway leading to increased hypospadias, via impaired urethral tube closure, decreased hydrotestosterone levels, and initiated by decreased Chicken Ovalbumin Upstream Promoter Transcription Factor II (COUP-TFII) gene expression and subsequent disrupted signaling for steroidogenesis.
The focus of the originating work was to use an AOP framework to integrate lines of evidence from multiple disciplines based on evolving guidance developed by the Organization for Economic Cooperation and Development (OECD). Palermo et al. (2021) provided network analysis based on two literature searches: 1. rodent male reproductive development abnormalities using key terms; 2. effects of low molecular weight phthalates (LMWPs) during the rodent male programming window (MPW) of development. Relevant key events and key event relationships were narrowed by focusing on empirical studies related to ‘rat phthalate syndrome’ which resulted in 3 recommended Adverse Outcome Pathways: 1. INSL expression to cryptorchidism (see AOP 528 for related content); 2. COUP-TFII expression to hypospadias (see this AOP 527 for related content); 3. COUP-TFII expression to altered sperm maturation (see AOP 526 for related content).

Development strategy:
The originating authors conducted a literature search to develop a database of publications categorized by discipline or field of study: toxicology, epidemiology, exposure, and gene-environment interaction. The literature search relied on standard search engines such as Web of Science and Google Scholar, and the search strategy focused on toxicants known to lead to male reproductive abnormalities in organisms. The originating authors reviewed references from individual citations to identify additional studies not captured through the literature search itself. They then included all relevant publications through 2023.
The scope of the aforementioned EPA project was limited to re-representing the AOP(s) as presented in the originating publication. The literature used to support this AOP and its constituent pages began with the originating publication and followed to the primary, secondary, and tertiary works cited therein. KE and KER page creation and re-use was determined using Handbook principles where page re-use was preferred.

Regulatory relevance (Hypospadias, increased):
In the OECD guidelines for developmental and reproductive toxicology, several test endpoints include examination of structural abnormalities with special attention to the organs of the reproductive system. These are: Test No. 414 ‘Prenatal Developmental Toxicity Study’ (OECD, 2018a); Test No. 416 ‘Two-Generation Reproduction Toxicity’ (OECD, 2001) and Tests No. 421/422 ‘Reproduction/Developmental Toxicity Screening Test’ (OECD, 2016a, 2016b). In Test No. 443 ‘Extended One-Generation Reproductive Toxicity Study’ (OECD, 2018b), hypospadias is specifically mentioned as a genital abnormality to note.

Overall assessment:
1. Support for Biological Plausibility of Key Event Relationships: Is there a mechanistic relationship between KEup and KEdown consistent with established biological knowledge?
Key Event Relationship (KER) | Level of Support Strong = Extensive understanding of the KER based on extensive previous documentation and broad acceptance.
Relationship 3167: Decreased COUP-TFII in Leydig cells leads to Decreased, steroidogenic protein expression | Strong support. The relationship between decrease in COUP-TFII expression and decreased steroidogenic enzymes (ex. CYP11, CYP17, P450scc, SR-B1) is broadly accepted and consistently supported across lab mice, lab rats, and clinical human studies.
Relationship 3171: Decreased, steroidogenic protein expression leads to Decrease, DHT level | Strong support. The relationship between decreased steroidogenic enzymes and decreased dihydrotestosterone is broadly accepted and consistently supported across lab mice, lab rats, and clinical human studies.
Relationship 3172: Decrease, DHT level leads to Impaired, urethral tube closure | Strong support. Decreased dihydrotestosterone levels have consistently been linked to impaired urethral tube closure and consistently supported across lab mice, lab rats, and clinical human studies.
Relationship 3173: Impaired, urethral tube closure leads to Hypospadias, increased | Strong support. Impaired urethral tube closure directly leads to hypospadias across lab mice, lab rats, and clinical human studies.
Overall | Strong support. Extensive understanding of the relationships between events from empirical studies from a variety of taxa, including frequent testing in lab mammals.

Domain of applicability:
Life Stage: Problems first can be observed during development, with adverse outcome manifesting in mature individuals.
Sex: Applies to males.
Taxonomic: Appears to be present broadly in mammals, with most representative studies in mammals (humans, lab mice, lab rats).

Essentiality of the key events:
2. Essentiality of Key Events: Are downstream KEs and/or the AO prevented if an upstream KE is blocked?
Key Event (KE) | Level of Support Strong = Direct evidence from specifically designed experimental studies illustrating essentiality and direct relationship between key events. Moderate = Indirect evidence from experimental studies inferring essentiality of relationship between key events due to difficulty in directly measuring at least one of key events.
KE 656: Decreased COUP-TFII in Leydig cells | Moderate support. Decrease in COUP-TFII expression has been linked to decreased steroidogenic enzyme abundance (ex. CYP11, CYP17, P450scc, SR-B1). Evidence is available from toxicant, gene-knockout, and protein studies. Best evidence for essentiality of COUP-TFII expression is in gene-knockout studies in which wild-type individuals retain normal steroidogenic enzyme levels, while individuals with diminished COUP-TFII expression have decreased steroidogenic enzyme levels.
KE 647 Decreased, steroidogenic protein expression | Strong support. Decreased expression of steroidogenic enzymes (ex. CYP11, CYP17, P450scc, SR-B1) is linked to decreased dihydrotestosterone levels. Evidence is available from toxicant, gene-knockout, and protein studies. Best evidence for essentiality of steroidogenic enzymes is in toxicant studies in which decreased steroidogenic protein expression leads to decreased dihydrotestosterone levels, and after cessation of toxicant exposure steroid protein expression and dihydrotestosterone levels return to normal.
KE 1613 Decrease, dihydrotestosterone (DHT) level | Moderate support. Decreases in dihydrotestosterone have been correlated with impairment of urethral tube closure. Evidence is available from toxicant and histology studies. Best evidence for essentiality of dihydrotestosterone is in gene knockout studies in which mutant mice have lower dihydrotesterone and impairment of urethral tube closure. We are unaware of any studies in which supplemental dihydrotestosterone treatment restores normal urethral tube closure formation, but this would be ideal.
KE 2213 Impaired, urethral tube closure | Strong support. Improper development and problems with urethral tube closure are linked to hypospadias. Evidence is available from toxicant and histology studies. Improper tube closure directly results in hypospadias.
AO 2082 Hypospadias, increased | This is the final event of the AOP.
Overall | Moderate to strong support. Direct evidence from empirical studies from laboratory mammals for most key events, with more inferential evidence for gene expression and protein studies.

Weight of evidence:
3. Empirical Support for Key Event Relationship: Does empirical evidence support that a change in KEup leads to an appropriate change in KEdown?
Key Event Relationship (KER) | Level of Support Strong = Experimental evidence from exposure to toxicant shows consistent change in both events across taxa and study conditions.
Relationship 3167: Decreased COUP-TFII in Leydig cells leads to Decreased, steroidogenic protein expression | Strong support. Decreases in COUP-TFII expression lead to decreased steroidogenic enzymes (ex. CYP11, CYP17, P450scc, SR-B1, StAR, primarily from studies examining COUP-TFII knock-out genes, as well as changes in gene expression/protein levels after exposure to chemical stressors.
Relationship 3171: Decreased, steroidogenic protein expression leads to Decrease, DHT level | Strong support. Decreases in steroidogenesis enzymes lead to decreases in dihydrotestosterone levels, primarily from studies measuring gene expression and correlation to protein and hormone levels.
Relationship 3172: Decrease, DHT level leads to Impaired, urethral tube closure | Strong support. Decreases in dihydrotestosterone have resulted in impairment of urethral tube closure through measurement of hormone levels, and resulting issues in reproductive tissue formation.
Relationship 3173: Impaired, urethral tube closure leads to Hypospadias, increased | Strong support. Malformation of urethral tubes directly results in hypospadias.
Overall | Strong support. Evidence from empirical studies shows consistent change in both events from a variety of taxa, including frequent testing in lab mammals.

Known modulating factors:
Modulating Factor (MF) | Influence or Outcome | KER(s) involved
| |

References:
Chauvigné, F., Plummer, S., Lesné, L., Cravedi, J.-P., Dejucq-Rainsford, N., Fostier, A., and Jégou, B. 2011. Mono-(2-ethylhexyl) Phthalate Directly Alters the Expression of Leydig Cell Genes and CYP17 Lyase Activity in Cultured Rat Fetal Testis. Public Library of Science One 6(11): e27172.
Drake, A.J., van den Driesche, S., Scott, H.M., Hutchinson, G.R., Seckl, J.R. and Sharpe, R.M. 2009. Glucocorticoids Amplify Dibutyl Phthalate-Induced Disruption of Testosterone Production and Male Reproductive Development. Endocrinology 150(11): 5055–5064.
Foster, P.M.D. 2006. Disruption of reproductive development in male rat offspring following in utero exposure to phthalate esters. International Journal of Andrology 29: 140–147.
Kim, T.S., Jung, K.K., Kim, S.S., Kang, I.H., Baek, J.H., Nam, H.-S., Hong, S.-K., Lee, B.M., Hong, J.T., Oh, K.W., Kim, H.S., Han, S.Y., and Kang, T.S. 2010. Effects of in Utero Exposure to DI(n-Butyl) Phthalate on
Development of Male Reproductive Tracts in Sprague-Dawley Rats. Journal of Toxicology and
Environmental Health, Part A 73(21-22): 1544-1559.
Mendoza-Villarroel, R.E., Robert, N.M., Martin, L.J., Brousseau, C., and Tremblay, J.J. 2014. The Nuclear Receptor NR2F2 Activates Star Expression and Steroidogenesis in Mouse MA-10 and MLTC-1 Leydig Cells. Biology of Reproduction 91(1) Article 26: 1-12.
Palermo, C.M., Foreman, J.E., Wikoff, D.S., and Lea, I. 2021. Development of a putative adverse outcome pathway network for male rat reproductive tract abnormalities with specific considerations for the androgen sensitive window of development. Current Research in Toxicology 2: 254–271.
Shi, B. He, E., Chang, K., Xu, G., Meng, Q., Xu, H., Chen, Z., Wang, X., Jia, M., Sun, W., Zhao, W., Zhao, H., Dong, L., and Cui, H. 2024. Genistein prevents the production of hypospadias induced by Di-(2-ethylhexyl) phthalate through androgen signaling and antioxidant response in rats. Journal of Hazardous Materials 466: 133537.
Suzuki, K., Numata, T., Suzuki, H., Raga, D.D., Ipulan, L.A., Yokoyama, C., Matsushita, S., Hamada, M., Nakagata, N., Nishinakamura, R., Kume, S., Takahashi, S., and Yamada, G. 2014. Sexually dimorphic expression of Mafb regulates masculinization of the embryonic urethral formation. The Proceedings of the National Academy of Sciences 111(46): 16407–16412.
Suzuki, H., Suzuki, K., and Yamada, G. 2015. Systematic analyses of murine masculinization processes based on genital sex differentiation parameters. Development, Growth, and Differentiation 57: 639–647.